histone acetyltransferase (GCN5 family) (EC 2.3.1.48): catalytic mechanism

p300/CBP-associating factor (PCAF) from Homo sapiens is a histone acetyltransferase. It catalyses the transfer of an acetyl group from acetyl-coenzyme A to the epsilon-amino group of specific lysine residues within histone amino termini. The acetylation of histone plays a crucial role in the transcriptional activation of specific target genes, and in transcriptional regulation. Eukaryotic GCN5 acetyltransferases influence diverse biological processes by acetylating histones and non-histone proteins and regulating chromatin and gene-specific transcription as part of multiprotein complexes.
Reference protein: Histone acetyltransferase KAT2A, KAT2A (Q92830) of Homo sapiens (Human)
Reaction: L-lysinium residue (CHEBI:29969) + acetyl-CoA(4-) (CHEBI:57288) => N(6)-acetyl-L-lysine residue (CHEBI:61930) + coenzyme A(4-) (CHEBI:57287) + hydron (CHEBI:15378)

Catalytic residues:
- Phe573 (Phe573 in PDB 1z4r chain A, CATH 3.40.630.30): electrostatic stabiliser
- Glu575 (Glu575 in PDB 1z4r chain A, CATH 3.40.630.30): proton acceptor
- Val577 (Val577 in PDB 1z4r chain A, CATH 3.40.630.30): electrostatic stabiliser
- Ile576 (Ile576 in PDB 1z4r chain A, CATH 3.40.630.30): electrostatic stabiliser
- Leu611 (Leu611 in PDB 1z4r chain A, CATH 3.40.630.30): electrostatic stabiliser
- Ile642 (Ile642 in PDB 1z4r chain A, CATH 3.40.630.30): electrostatic stabiliser
- Tyr645 (Tyr645 in PDB 1z4r chain A, CATH 3.40.630.30): electrostatic stabiliser
- Phe568 (Phe568 in PDB 1z4r chain A, CATH 3.40.630.30): electrostatic stabiliser
- Cys579 (Cys579 in PDB 1z4r chain A, CATH 3.40.630.30), main-N: electrostatic stabiliser

Mechanism proposal 1 (rating 3 of 3): The hydrophobic residues Phe 563, Phe 568, Ile 571, Val 572, Leu 606, Ile 637 and Tyr 640 raise the pKa of Glu 570, facilitating proton transfer. Glu 570 acts as a general base by abstracting a proton from the N atom of lysine of the substrate histone. This activates the N atom for nucleophilic attack on the C atom of the acetyl carbonyl on acetyl-CoA, forming a negatively charged, tetrahedral intermediate. This intermediate is stabilised by hydrogen bonding to the backbone amide of Cys 574. The carbonyl of the acetyl group is reformed, breaking the C-S bond to CoA, leaving the acetyl group covalently bound to the histone.
Step 1. Glu570 acts as a general base and abstracts a proton from the histone lysine via a water molecule.
Step 2. Nucleophilic attack by the histone lysine on the acetyl group of acetyl-CoA, forming a negatively charged, tetrahedral intermediate
Step 3. The C-S bond to CoA breaks, leaving the acetyl group covalently bound to the histone. The protonation of the sulphur atom is inferred.
Chemical components: bimolecular nucleophilic addition, proton relay, proton transfer, bimolecular elimination, rate-determining step
References: Crystal structure of the histone acetyltransferase domain of the human PCAF transcriptional regulator bound to coenzyme A (PMID:10393169); Crystal structure and mechanism of histone acetylation of the yeast GCN5 transcriptional coactivator (PMID:10430873); Methyl magic and HAT tricks (PMID:12447351); Mechanisms of histone lysine-modifying enzymes: A computational perspective on the role of the protein environment. (PMID:27258188)
